Basolateral cell membrane
Organism: Homo sapiens
Source: TopDB, membrane

Members (24):
1. ABCC3, ABCC4, ABCC5, ABCC6, ATP1A1, ATP2B2, SLC12A2, SLC17A5, SLC22A1, SLC22A2, SLC22A6, SLC22A7, SLC26A7, SLC29A1, SLC29A2, SLC39A5, SLC43A3, SLC4A10, SLC4A4, SLC4A7, SLC7A8, SLC9A4, SLCO1B1, SLCO1B3